Pathway figure: Mitochondria apoptosis pathway sourced through KEGG pathway database-Genome Net
Paper: Annona muricata Graviola Induces Apoptosis in Two Osteosarcoma Cell Lines and Downregulates the Cytokines IL-6 and TGFβ1 Which Are Implicated in Tumour Growth and Metastasis. Darshna Yagnik, et al. Integr Cancer Ther. 2025;24(NA). PMC12317172, F8
Automatic matches of the figure's words to Homo sapiens gene names (unchecked): FADD, PIR, ARC, CAD, ATF4, AIP, DAXX, TRADD, ATM, BAX, HRK, FAP, AR

Caption: Mitochondria apoptosis pathway sourced through KEGG pathway database-Genome Net. BCL-2 and p53 are pro-apoptotic proteins which were highlighted as involved in the cell death pathway. This figure represents a proposal of the mechanism involved in GR mediated OS cell line apoptosis
